Organism: Mus musculus
Source: UbiBrowser, known E3 ligase substrates

Substrates (1):
- Trp53 (transformation related protein 53): PMID 22199232

E3 family: HECT
E3 ubiquitin ligase: E4f1 (E4F transcription factor 1)
